Target: PPM1D
Organism: Homo sapiens
Identifier: O15297
Protein name: Protein phosphatase 1D

Regulation collected from pathway and interaction resources:
- HIPK2 (Homeodomain-interacting protein kinase 2) inhibits PPM1D [PhosphoSite, REACH, SIGNOR, Sparser, iPTMnet; PMID 23871434, 27308327, 28439615]
- GDE1 (Glycerophosphodiester phosphodiesterase 1) inhibits PPM1D [SPIKE; PMID 20668064, 21741842]
- TP53 (Cellular tumor antigen p53) activates PPM1D [HPRD, SPIKE, Wang; PMID 17936559, 20093361]
- ANAPC1+ANAPC10+ANAPC11+ANAPC13+ANAPC2+ANAPC4+ANAPC5+ANAPC7+CDC16+CDC23+CDC26+CDC27 complex inhibits PPM1D [SIGNOR; PMID 33309518]
- CCNB1+CDK1 complex inhibits PPM1D [SIGNOR; PMID 33309518]
- CDK1 (Cyclin-dependent kinase 1) inhibits PPM1D [SIGNOR; PMID 33309518]
- E2F1 (Transcription factor E2F1) activates PPM1D [SPIKE; PMID 16912047]
- JUN (Transcription factor Jun) activates PPM1D [SPIKE; PMID 20093361]
- Signalling regulators without a cited paper, each activates PPM1D: ESR1 [Wang]
- TP53 (Cellular tumor antigen p53) induces transcription of PPM1D [ExTRI, KEGG, NTNU.Curated, PAZAR, DoRothEA confidence A; PMID 11101524, 18333294, 19015127, 20093361, 22405851]
- ACSS2 (Acetyl-coenzyme A synthetase, cytoplasmic) induces transcription of PPM1D [SIGNOR; PMID 28552616]
- AR (Androgen receptor) regulates transcription of PPM1D [HTRIdb; PMID 20610535]
- CREB1 (Cyclic AMP-responsive element-binding protein 1) induces transcription of PPM1D [GEREDB, TRRUST, DoRothEA confidence D; PMID 19015127]
- FOXP3 (Forkhead box protein P3) regulates transcription of PPM1D [HTRIdb; PMID 20554955]
- JUN (Transcription factor Jun) induces transcription of PPM1D [ExTRI, NTNU.Curated; PMID 20093361]
- STAT6 (Signal transducer and activator of transcription 6) regulates transcription of PPM1D [PAZAR; PMID 21828071]
- TFEB (Transcription factor EB) induces transcription of PPM1D [SIGNOR; PMID 28552616]
- hsa-miR-129-3p targets the mRNA of PPM1D [miRTarBase; PMID 32231727]
- hsa-miR-15b targets the mRNA of PPM1D [miRTarBase; PMID 25092292]
- hsa-miR-16 targets the mRNA of PPM1D [miRTarBase; PMID 20668064]
- hsa-miR-29a-3p targets the mRNA of PPM1D [miRTarBase, ncRDeathDB; PMID 21175813]
- hsa-miR-29a-5p targets the mRNA of PPM1D [ncRDeathDB; PMID 21175813]
- Small molecules without a cited paper, each acts on PPM1D: 31703 [CancerDrugsDB]
- Dephosphorylation at Ser40 by CDK1 [SIGNOR; PMID 33309518]; CCNB1 [SIGNOR; PMID 33309518]
- Phosphorylation at Ser40 by CDK1 [SIGNOR; PMID 33309518]
- Phosphorylation at Ser54 by HIPK2 [PhosphoSite, REACH, SIGNOR, Sparser; PMID 27308327, 28439615, 23871434]
- Phosphorylation at Ser85 by HIPK2 [PhosphoSite, REACH, SIGNOR, Sparser; PMID 27308327, 28439615, 23871434]
- Binding partners, no direction known: NCL [HPRD, SPIKE; PMID 12185196]; RPL5 [HPRD, SPIKE; PMID 7649987]

Intercellular roles and location: intracellular, receptor
SIGNOR pathways: P38 Signaling